Relations of Homo sapiens FZD3 in PhosphoSitePlus, through Pathway Commons

FZD3 has its phosphorylation controlled by LRRK2 [PMID 32641508].